Atg8p is involved in lipid droplet dynamics
Organism: Saccharomyces cerevisiae S288C
Type: Gene Ontology causal activity model

Activities:
1. phosphatidylethanolamine binding, enabled by ATG8 [mutant phenotype: PMID 19398890]
   occurs in: lipid droplet [PMID 28003432]
   part of: lipid droplet formation [PMID 28003432]

Gene products: ATG8